ALG1 (SGD:S000000314)
Organism: Saccharomyces cerevisiae S288C
Type: Gene Ontology causal activity model

Annotated activities:
- ALG1 has beta-1,4-mannosyltransferase activity [PMID 6368538]
- ALG1 acts in dolichol-linked oligosaccharide biosynthetic process [PMID 7037780]
- ALG1 acts in protein N-linked glycosylation [PMID 6369318]
Other statements:
- ALG1 (located in endoplasmic reticulum) [PMID 15044395]